cytoskeleton-associated protein 4
KEGG ortholog K13999
Symbol: CKAP4, CLIMP63

Pathways
- Protein processing in endoplasmic reticulum (map04141)

Genes in model organisms
- Homo sapiens (human): CKAP4
- Mus musculus (house mouse): Ckap4
- Rattus norvegicus (rat): Ckap4
- Danio rerio (zebrafish): ckap4

References
- Nikonov AV et al. Climp-63-mediated binding of microtubules to the ER affects the lateral mobility of translocon complexes. J Cell Sci 120:2248-58 (2007) doi:10.1242/jcs.008979
